# MARCHF5
Organism: Homo sapiens
Identifier: Q9NX47
Protein name: E3 ubiquitin-protein ligase MARCHF5

Regulation collected from pathway and interaction resources:
1. MARCHF5 (E3 ubiquitin-protein ligase MARCHF5) inhibits MARCHF5 [BioGRID, HINT, HPRD, HPRD-phos, SIGNOR; PMID 26476016, 16874301, 35459736]
2. BIRC6+RPS27A complex activates MARCHF5 [SIGNOR; PMID 34199813]
3. BIRC6+UBA52 complex activates MARCHF5 [SIGNOR; PMID 34199813]
4. BIRC6+UBB complex activates MARCHF5 [SIGNOR; PMID 34199813]
5. BIRC6+UBC complex activates MARCHF5 [SIGNOR; PMID 34199813]
6. RPS27A+UBE2A complex activates MARCHF5 [SIGNOR; PMID 34199813]
7. RPS27A+UBE2B complex activates MARCHF5 [SIGNOR; PMID 34199813]
8. RPS27A+UBE2C complex activates MARCHF5 [SIGNOR; PMID 34199813]
9. RPS27A+UBE2D1 complex activates MARCHF5 [SIGNOR; PMID 34199813]
10. RPS27A+UBE2D2 complex activates MARCHF5 [SIGNOR; PMID 34199813]
11. RPS27A+UBE2D3 complex activates MARCHF5 [SIGNOR; PMID 34199813]
12. RPS27A+UBE2D4 complex activates MARCHF5 [SIGNOR; PMID 34199813]
13. RPS27A+UBE2E1 complex activates MARCHF5 [SIGNOR; PMID 34199813]
14. RPS27A+UBE2E2 complex activates MARCHF5 [SIGNOR; PMID 34199813]
15. RPS27A+UBE2E3 complex activates MARCHF5 [SIGNOR; PMID 34199813]
16. RPS27A+UBE2G1 complex activates MARCHF5 [SIGNOR; PMID 34199813]
17. RPS27A+UBE2G2 complex activates MARCHF5 [SIGNOR; PMID 34199813]
18. RPS27A+UBE2H complex activates MARCHF5 [SIGNOR; PMID 34199813]
19. RPS27A+UBE2I complex activates MARCHF5 [SIGNOR; PMID 34199813]
20. RPS27A+UBE2J1 complex activates MARCHF5 [SIGNOR; PMID 34199813]
21. RPS27A+UBE2J2 complex activates MARCHF5 [SIGNOR; PMID 34199813]
22. RPS27A+UBE2K complex activates MARCHF5 [SIGNOR; PMID 34199813]
23. RPS27A+UBE2L3 complex activates MARCHF5 [SIGNOR; PMID 34199813]
24. RPS27A+UBE2L5 complex activates MARCHF5 [SIGNOR; PMID 34199813]
25. RPS27A+UBE2L6 complex activates MARCHF5 [SIGNOR; PMID 34199813]
26. RPS27A+UBE2M complex activates MARCHF5 [SIGNOR; PMID 34199813]
27. RPS27A+UBE2N complex activates MARCHF5 [SIGNOR; PMID 34199813]
28. RPS27A+UBE2NL complex activates MARCHF5 [SIGNOR; PMID 34199813]
29. RPS27A+UBE2Q1 complex activates MARCHF5 [SIGNOR; PMID 34199813]
30. RPS27A+UBE2Q2 complex activates MARCHF5 [SIGNOR; PMID 34199813]
31. RPS27A+UBE2R2 complex activates MARCHF5 [SIGNOR; PMID 34199813]
32. RPS27A+UBE2S complex activates MARCHF5 [SIGNOR; PMID 34199813]
33. RPS27A+UBE2T complex activates MARCHF5 [SIGNOR; PMID 34199813]
34. RPS27A+UBE2U complex activates MARCHF5 [SIGNOR; PMID 34199813]
35. RPS27A+UBE2V1 complex activates MARCHF5 [SIGNOR; PMID 34199813]
36. RPS27A+UBE2V2 complex activates MARCHF5 [SIGNOR; PMID 34199813]
37. RPS27A+UBE2W complex activates MARCHF5 [SIGNOR; PMID 34199813]
38. RPS27A+UBE2Z complex activates MARCHF5 [SIGNOR; PMID 34199813]
39. UBA52+UBE2A complex activates MARCHF5 [SIGNOR; PMID 34199813]
40. UBA52+UBE2B complex activates MARCHF5 [SIGNOR; PMID 34199813]
41. UBA52+UBE2C complex activates MARCHF5 [SIGNOR; PMID 34199813]
42. UBA52+UBE2D1 complex activates MARCHF5 [SIGNOR; PMID 34199813]
43. UBA52+UBE2D2 complex activates MARCHF5 [SIGNOR; PMID 34199813]
44. UBA52+UBE2D3 complex activates MARCHF5 [SIGNOR; PMID 34199813]
45. UBA52+UBE2D4 complex activates MARCHF5 [SIGNOR; PMID 34199813]
46. UBA52+UBE2E1 complex activates MARCHF5 [SIGNOR; PMID 34199813]
47. UBA52+UBE2E2 complex activates MARCHF5 [SIGNOR; PMID 34199813]
48. UBA52+UBE2E3 complex activates MARCHF5 [SIGNOR; PMID 34199813]
49. UBA52+UBE2G1 complex activates MARCHF5 [SIGNOR; PMID 34199813]
50. UBA52+UBE2G2 complex activates MARCHF5 [SIGNOR; PMID 34199813]
51. UBA52+UBE2H complex activates MARCHF5 [SIGNOR; PMID 34199813]
52. UBA52+UBE2I complex activates MARCHF5 [SIGNOR; PMID 34199813]
53. UBA52+UBE2J1 complex activates MARCHF5 [SIGNOR; PMID 34199813]
54. UBA52+UBE2J2 complex activates MARCHF5 [SIGNOR; PMID 34199813]
55. UBA52+UBE2K complex activates MARCHF5 [SIGNOR; PMID 34199813]
56. UBA52+UBE2L3 complex activates MARCHF5 [SIGNOR; PMID 34199813]
57. UBA52+UBE2L5 complex activates MARCHF5 [SIGNOR; PMID 34199813]
58. UBA52+UBE2L6 complex activates MARCHF5 [SIGNOR; PMID 34199813]
59. UBA52+UBE2M complex activates MARCHF5 [SIGNOR; PMID 34199813]
60. UBA52+UBE2N complex activates MARCHF5 [SIGNOR; PMID 34199813]
61. UBA52+UBE2NL complex activates MARCHF5 [SIGNOR; PMID 34199813]
62. UBA52+UBE2Q1 complex activates MARCHF5 [SIGNOR; PMID 34199813]
63. UBA52+UBE2Q2 complex activates MARCHF5 [SIGNOR; PMID 34199813]
64. UBA52+UBE2R2 complex activates MARCHF5 [SIGNOR; PMID 34199813]
65. UBA52+UBE2S complex activates MARCHF5 [SIGNOR; PMID 34199813]
66. UBA52+UBE2T complex activates MARCHF5 [SIGNOR; PMID 34199813]
67. UBA52+UBE2U complex activates MARCHF5 [SIGNOR; PMID 34199813]
68. UBA52+UBE2V1 complex activates MARCHF5 [SIGNOR; PMID 34199813]
69. UBA52+UBE2V2 complex activates MARCHF5 [SIGNOR; PMID 34199813]
70. UBA52+UBE2W complex activates MARCHF5 [SIGNOR; PMID 34199813]
71. UBA52+UBE2Z complex activates MARCHF5 [SIGNOR; PMID 34199813]
72. UBB+UBE2A complex activates MARCHF5 [SIGNOR; PMID 34199813]
73. UBB+UBE2B complex activates MARCHF5 [SIGNOR; PMID 34199813]
74. UBB+UBE2C complex activates MARCHF5 [SIGNOR; PMID 34199813]
75. UBB+UBE2D1 complex activates MARCHF5 [SIGNOR; PMID 34199813]
76. UBB+UBE2D2 complex activates MARCHF5 [SIGNOR; PMID 34199813]
77. UBB+UBE2D3 complex activates MARCHF5 [SIGNOR; PMID 34199813]
78. UBB+UBE2D4 complex activates MARCHF5 [SIGNOR; PMID 34199813]
79. UBB+UBE2E1 complex activates MARCHF5 [SIGNOR; PMID 34199813]
80. UBB+UBE2E2 complex activates MARCHF5 [SIGNOR; PMID 34199813]
81. UBB+UBE2E3 complex activates MARCHF5 [SIGNOR; PMID 34199813]
82. UBB+UBE2G1 complex activates MARCHF5 [SIGNOR; PMID 34199813]
83. UBB+UBE2G2 complex activates MARCHF5 [SIGNOR; PMID 34199813]
84. UBB+UBE2H complex activates MARCHF5 [SIGNOR; PMID 34199813]
85. UBB+UBE2I complex activates MARCHF5 [SIGNOR; PMID 34199813]
86. UBB+UBE2J1 complex activates MARCHF5 [SIGNOR; PMID 34199813]
87. UBB+UBE2J2 complex activates MARCHF5 [SIGNOR; PMID 34199813]
88. UBB+UBE2K complex activates MARCHF5 [SIGNOR; PMID 34199813]
89. UBB+UBE2L3 complex activates MARCHF5 [SIGNOR; PMID 34199813]
90. UBB+UBE2L5 complex activates MARCHF5 [SIGNOR; PMID 34199813]
91. UBB+UBE2L6 complex activates MARCHF5 [SIGNOR; PMID 34199813]
92. UBB+UBE2M complex activates MARCHF5 [SIGNOR; PMID 34199813]
93. UBB+UBE2N complex activates MARCHF5 [SIGNOR; PMID 34199813]
94. UBB+UBE2NL complex activates MARCHF5 [SIGNOR; PMID 34199813]
95. UBB+UBE2Q1 complex activates MARCHF5 [SIGNOR; PMID 34199813]
96. UBB+UBE2Q2 complex activates MARCHF5 [SIGNOR; PMID 34199813]
97. UBB+UBE2R2 complex activates MARCHF5 [SIGNOR; PMID 34199813]
98. UBB+UBE2S complex activates MARCHF5 [SIGNOR; PMID 34199813]
99. UBB+UBE2T complex activates MARCHF5 [SIGNOR; PMID 34199813]
100. UBB+UBE2U complex activates MARCHF5 [SIGNOR; PMID 34199813]
101. UBB+UBE2V1 complex activates MARCHF5 [SIGNOR; PMID 34199813]
102. UBB+UBE2V2 complex activates MARCHF5 [SIGNOR; PMID 34199813]
103. UBB+UBE2W complex activates MARCHF5 [SIGNOR; PMID 34199813]
104. UBB+UBE2Z complex activates MARCHF5 [SIGNOR; PMID 34199813]
105. UBC+UBE2A complex activates MARCHF5 [SIGNOR; PMID 34199813]
106. UBC+UBE2B complex activates MARCHF5 [SIGNOR; PMID 34199813]
107. UBC+UBE2C complex activates MARCHF5 [SIGNOR; PMID 34199813]
108. UBC+UBE2D1 complex activates MARCHF5 [SIGNOR; PMID 34199813]
109. UBC+UBE2D2 complex activates MARCHF5 [SIGNOR; PMID 34199813]
110. UBC+UBE2D3 complex activates MARCHF5 [SIGNOR; PMID 34199813]
111. UBC+UBE2D4 complex activates MARCHF5 [SIGNOR; PMID 34199813]
112. UBC+UBE2E1 complex activates MARCHF5 [SIGNOR; PMID 34199813]
113. UBC+UBE2E2 complex activates MARCHF5 [SIGNOR; PMID 34199813]
114. UBC+UBE2E3 complex activates MARCHF5 [SIGNOR; PMID 34199813]
115. UBC+UBE2G1 complex activates MARCHF5 [SIGNOR; PMID 34199813]
116. UBC+UBE2G2 complex activates MARCHF5 [SIGNOR; PMID 34199813]
117. UBC+UBE2H complex activates MARCHF5 [SIGNOR; PMID 34199813]
118. UBC+UBE2I complex activates MARCHF5 [SIGNOR; PMID 34199813]
119. UBC+UBE2J1 complex activates MARCHF5 [SIGNOR; PMID 34199813]
120. UBC+UBE2J2 complex activates MARCHF5 [SIGNOR; PMID 34199813]
121. UBC+UBE2K complex activates MARCHF5 [SIGNOR; PMID 34199813]
122. UBC+UBE2L3 complex activates MARCHF5 [SIGNOR; PMID 34199813]
123. UBC+UBE2L5 complex activates MARCHF5 [SIGNOR; PMID 34199813]
124. UBC+UBE2L6 complex activates MARCHF5 [SIGNOR; PMID 34199813]
125. UBC+UBE2M complex activates MARCHF5 [SIGNOR; PMID 34199813]
126. UBC+UBE2N complex activates MARCHF5 [SIGNOR; PMID 34199813]
127. UBC+UBE2NL complex activates MARCHF5 [SIGNOR; PMID 34199813]
128. UBC+UBE2Q1 complex activates MARCHF5 [SIGNOR; PMID 34199813]
129. UBC+UBE2Q2 complex activates MARCHF5 [SIGNOR; PMID 34199813]
130. UBC+UBE2R2 complex activates MARCHF5 [SIGNOR; PMID 34199813]
131. UBC+UBE2S complex activates MARCHF5 [SIGNOR; PMID 34199813]
132. UBC+UBE2T complex activates MARCHF5 [SIGNOR; PMID 34199813]
133. UBC+UBE2U complex activates MARCHF5 [SIGNOR; PMID 34199813]
134. UBC+UBE2V1 complex activates MARCHF5 [SIGNOR; PMID 34199813]
135. UBC+UBE2V2 complex activates MARCHF5 [SIGNOR; PMID 34199813]
136. UBC+UBE2W complex activates MARCHF5 [SIGNOR; PMID 34199813]
137. UBC+UBE2Z complex activates MARCHF5 [SIGNOR; PMID 34199813]
138. AR (Androgen receptor) regulates transcription of MARCHF5 [HTRIdb; PMID 20610535]
139. Ubiquitination at Cys65 by MARCHF5 [HPRD; PMID 16874301]
140. Ubiquitination at Cys68 by MARCHF5 [HPRD; PMID 16874301]
141. Binding partners, no direction known: DENR [HINT, SPIKE; PMID 16874301, 16936636]; UBC [DOMINO, SPIKE; PMID 16874301]; UBE2D1 [BioGRID, HINT; PMID 36136752, 19741096, 33657094]; UBE2D2 [BioGRID, HINT; PMID 31819032, 19741096, 22308378, 23727017, 29643511, 31368599, 35459736]

Intercellular roles and location: intracellular, transmembrane